MNXR165029: isethionate:NAD+ oxidoreductase

Reaction: NADH + H(+) + sulfoacetaldehyde = 2-hydroxyethane-1-sulfonate + NAD(+)
Mass and charge balanced.
Compounds:
- NADH (MNXM10; chebi:57945), C21H27N7O14P2, charge -2, SMILES NC(=O)C1=CN([C@@H]2O[C@H](COP(=O)([O-])OP(=O)([O-])OC[C@H]3O[C@@H](N4C=NC5=C4N=CN=C5N)[C@H](O)[C@@H]3O)[C@@H](O)[C@H]2O)C=CC1
- H(+) (MNXM1; mnx:PROTON), H, charge 1, SMILES [H+]
- sulfoacetaldehyde (MNXM434; chebi:58246), C2H3O4S, charge -1, SMILES O=CCS(=O)(=O)[O-]
- 2-hydroxyethane-1-sulfonate (MNXM1630; chebi:61904), C2H5O4S, charge -1, SMILES O=S(=O)([O-])CCO
- NAD(+) (MNXM8; chebi:57540), C21H26N7O14P2, charge -1, SMILES NC(=O)C1=CC=C[N+]([C@@H]2O[C@H](COP(=O)([O-])OP(=O)([O-])OC[C@H]3O[C@@H](N4C=NC5=C4N=CN=C5N)[C@H](O)[C@@H]3O)[C@@H](O)[C@H]2O)=C1
EC numbers: 1.1.1.433 (sulfoacetaldehyde reductase (NADH))

The same reaction in each source database:
- KEGG R13009 (isethionate:NAD+ oxidoreductase): 2-Hydroxyethanesulfonate + NAD+ <=> Sulfoacetaldehyde + NADH + H+
- MetaCyc RXN-20701: isethionate + NAD+ <= sulfoacetaldehyde + NADH + H+
- Rhea 64516: 2-hydroxyethane-1-sulfonate + NAD(+) = sulfoacetaldehyde + NADH + H(+)
